Reduction of cytosolic ribonucleoside 5'-diphosphates to deoxyribonucleoside 5'-diphosphates (thioredoxin)
Signed pathway graph from Reactome. Organism: Homo sapiens.
Genes (1): TXN

dATP inhibits (-) dADP; TXN; dCDP; dUDP
ribonucleotide reductase activates or gives rise to (+) dADP; dCDP; dUDP; TXN
ADP activates or gives rise to (+) H2O; TXN; dADP
CDP activates or gives rise to (+) TXN; H2O; dCDP
GDP activates or gives rise to (+) H2O; dGDP; TXN
UDP activates or gives rise to (+) H2O; TXN; dUDP
ATP activates or gives rise to (+) dCDP; dUDP
TTP activates or gives rise to (+) TXN
TXN activates or gives rise to (+) dADP; dGDP; dCDP; H2O; TXN; dUDP
dGTP activates or gives rise to (+) dADP